Ortholog: ATP-dependent helicase/nuclease subunit B
KEGG ortholog K16899
Symbol: addB
EC: 5.6.2.4, 3.1.-.-

Pathways
- Homologous recombination (map03440)

Functional classification
- KEGG Orthology (KO) > Brite Hierarchies > Protein families: genetic information processing > DNA repair and recombination proteins
- Enzymes > 5. Isomerases > 5.6  Isomerases altering macromolecular conformation > 5.6.2  Enzymes altering nucleic acid conformation > 5.6.2.4  DNA 3'-5' helicase
- DNA repair and recombination proteins > Prokaryotic type > DSBR (double strand breaks repair) > HR (homologous recombination) > AddAB pathway proteins

Genes in model organisms
- Bacillus subtilis subsp. subtilis 168: addB

Cross-references
- COG: COG3857
- GO: 0043138 0008409

References
- Chedin F et al. The Bacillus subtilis AddAB helicase/nuclease is regulated by its cognate Chi sequence in vitro. J Mol Biol 298:7-20 (2000) doi:10.1006/jmbi.2000.3556
- Yeeles JT and Dillingham MS. A dual-nuclease mechanism for DNA break processing by AddAB-type helicase-nucleases. J Mol Biol 371:66-78 (2007) doi:10.1016/j.jmb.2007.05.053
